MNXR186270: reaction in the MetaNetX namespace

Reaction: (5S)-hydroperoxy-(18R)-hydroxy-(6E,8Z,11Z,14Z,16E)-eicosapentaenoate (MNXM162725) + 2 a reduced two electron carrier (MNXM36) + O2 (MNXM735438) = resolvin E1 (MNXM740392) + 2 Acceptor (MNXM8975) + 2 H2O (WATER)
Not balanced or not checked.
Compounds:
- (5S)-hydroperoxy-(18R)-hydroxy-(6E,8Z,11Z,14Z,16E)-eicosapentaenoate (MNXM162725; chebi:132218), C20H29O5, charge -1, SMILES CC[C@@H](O)/C=C/C=C\C/C=C\C/C=C\C=C\[C@H](CCCC(=O)[O-])OO
- a reduced two electron carrier (MNXM36; metacycM:Donor-H2), H4*, charge 0, SMILES [H][*]([H])([H])[H]
- O2 (MNXM735438; chebi:15379), O2, charge 0, SMILES O=O
- resolvin E1 (MNXM740392; chebi:91000), C20H29O5, charge -1, SMILES CC[C@@H](O)/C=C/C=C\C[C@@H](O)/C=C/C=C/C=C\[C@@H](O)CCCC(=O)[O-]
- Acceptor (MNXM8975; keggC:C00028)
- H2O (WATER; mnx:WATER), H2O, charge 0, SMILES [H]O[H]

The same reaction in each source database:
- ModelSEED rxn45378: O2 + 5S-Hydroperoxy-18R-HEPE + 2 Donor-H2 = 2 H2O + Resolvin E1 + 2 Acceptor
